Pathway figure: m6A binding protein YTHDF2 in cancer
Paper: m6A binding protein YTHDF2 in cancer. Xiaomin Chen, et al. Exp Hematol Oncol. 2022;11:21. PMC8981655, F4
Possible Homo sapiens genes, matched automatically to the figure's text: YTHDF2, CXCR4, SOX10, EGFR, FOXC2, XIST, PVT1, AGO2
Possible Mus musculus genes, matched automatically to the figure's text: Ythdf2, Cxcr4, Sox10, Egfr, Foxc2, Xist, Pvt1, Hif1a, Ago2

Caption: Roles of YTHDF2 in inhibition of cancer progression. YTHDF2 plays an essential role in tumor proliferation, invasion, migration, and metastasis. The fundamental mechanisms are shown as follow: A the PI3K/AKT signaling pathway, B the MAPK/ERK pathway, C Hippo/YAP pathway, D the inflammatory pathway, E YTHDF2 regulates the degradation of oncogenes in an m6A-dependent manner, F YTHDF2 directly interacts with YAP to enhance its degradation
